fatty acid β-oxidation VII (yeast peroxisome)

Source: MetaCyc pathway diagram

Processes:
1. a (3R)-3-hydroxyacyl-CoA + NAD+ => NADH + H+ + a 3-oxoacyl-CoA
   catalysed by: peroxisomal multifunctional enzyme type 2; DBP
2. a 3-oxoacyl-CoA + coenzyme A <=> a 2,3,4-saturated fatty acyl CoA + acetyl-CoA
   catalysed by: FadA (inhibited by N-ethylmaleimide, iodoacetamide, tris); NSL-TP [peroxisome]; peroxisomal 3-ketoacyl-CoA thiolase; FadI; trifunctional enzyme beta subunit, mitochondrial precursor [mitochondrion]; 3-ketoacyl-CoA thiolase 2, peroxisomal; T1; 3-ketoacyl-CoA thiolase / 3-oxoacyl CoA thiolase; FadA; PcaF
3. ATP + a 2,3,4-saturated fatty acid + coenzyme A => a 2,3,4-saturated fatty acyl CoA + diphosphate + AMP
   catalysed by: LACS 4; long-chain acyl-CoA synthetase 7 [peroxisome]; medium-chain acyl-CoA synthetase [peroxisomal membrane]; FadK [plasma membrane]; FATP-2 [peroxisomal membrane]; LACS 3; long-chain acyl-CoA synthetase 6 [peroxisome]; hBG1; LACS 6; long-chain-fatty-acid--CoA ligase 1; LACS 5; long-chain acyl-CoA synthetase 8 ACSBG2; FadD (needs or is activated by Mg2+) (inhibited by thiocyanate, perchlorate)
4. O2 + a 2,3,4-saturated fatty acyl CoA => a (2E)-alk-2-enoyl-CoA + hydrogen peroxide
   catalysed by: ACX4; fatty-acyl coenzyme A oxidase [peroxisome] (needs or is activated by oleate [peroxisome]); AOX [peroxisome]; fatty-acyl coenzyme A oxidase [peroxisome]; acyl coA dehydrogenase; AT1G06290 [peroxisome]; ACX1; AT5G65110; peroxisomal acyl-coenzyme A oxidase 2 [peroxisome]
5. H2O + a (2E)-alk-2-enoyl-CoA <=> a (3R)-3-hydroxyacyl-CoA
   catalysed by: DBP; peroxisomal multifunctional enzyme type 2; D-specific enoyl-CoA hydratase [peroxisome]; very-long-chain 3-hydroxyacyl-CoA dehydratase; (R)-specific enoyl-CoA hydratase

Identifier: PWY-7288
